Organism: Neisseria meningitidis serogroup C / serotype 2a (strain ATCC 700532 / DSM 15464 / FAM18)

Member: Phosphate acyltransferase, gene plsX (NMC0310), UniProt A1KRZ2, EC 2.3.1.274
  a fatty acyl-[ACP] + phosphate = an acyl phosphate + holo-[ACP] [RHEA:42292]
  Location: Cytoplasm
  Evidence for the pathway: by sequence model
Member: Glycerol-3-phosphate acyltransferase, gene plsY (NMC1026), UniProt A1KTU8, EC 2.3.1.275
  an acyl phosphate + sn-glycerol 3-phosphate = a 1-acyl-sn-glycero-3-phosphate + phosphate [RHEA:34075]
  Location: Cell inner membrane; Multi-pass membrane protein
  Evidence for the pathway: by sequence model

Pathway: phospholipid metabolism (lipid metabolism) in Neisseria meningitidis serogroup C / serotype 2a (strain ATCC 700532 / DSM 15464 / FAM18).
